EC 1.11.1.13: manganese peroxidase (BRENDA) (part 3 of 10)
Reaction: 2 Mn(II) + 2 H+ + H2O2 = 2 Mn(III) + 2 H2O
Variants in Phanerodontia chrysosporium: F190L (rates of spontaneous reduction of the oxidized intermediates, compound I and II, are 2fold greater than those for the wild-type MnP) [Kishi 1997]; F190Y (engineered mutant) [Kishi 1997]; A48C/A63C (A48C and A63C double mutant with an engineered disulfide bond near the distal calcium binding site to restrict the movement of helix B upon loss of calcium and to stabilize against this loss, thermal and pH-stability is improved compared with that of native and recombinant MnP, thermally treated enzyme contains one calcium and retains a percentage of its activity) [Reading 2000]; N131D (mutant displays a similar catalysis pattern to that of wild-type enzyme, Asn131 is the only potential glycosylation site) [Zhang 2009]; R42A (mutant displays a similar catalysis pattern to that of wild-type enzyme, Arg42 is forming the peroxide binding pocket) [Zhang 2009]
Subunits in Phanerodontia chrysosporium: x * 45000-47000, SDS-PAGE [Paszczynski 1986]; x * 46000, SDS-PAGE [Gold 1988, Gu 2003]; x * 46000, wild-type and mutants R177D, R177E, R177N and R177Q, SDS-PAGE [Gelpke 2000]; monomer (1 * 45000, PCH4 and PCH6, 1 * 43000, PCH5, SDS-PAGE) [Palma 2000]; monomer (1 * 45000, SDS-PAGE) [Urek 2004]; x * 52800, SDS-PAGE [Chowdhary 2019]
Molecular weight in Phanerodontia chrysosporium: 46000 Da [Glenn 1986, Wariishi 1988, Wariishi 1989a, Wariishi 1992, Tuor 1992, Harris 1991, Aitken 1990, Wariishi 1989b, Hofrichter 2002, Kishi 1997]; 46000 Da (x * 46000, SDS-PAGE) [Gold 1988, Gu 2003]; 46000 Da (x * 46000, wild-type and mutants R177D, R177E, R177N and R177Q, SDS-PAGE) [Gelpke 2000]; 40000 Da (around 40 kDa, gel filtration) [Palma 2000]; 43000 Da (1 * 45000, PCH4 and PCH6, 1 * 43000, PCH5, SDS-PAGE) [Palma 2000]; 45000 Da (1 * 45000, PCH4 and PCH6, 1 * 43000, PCH5, SDS-PAGE) [Palma 2000]; 40000 Da [Hofrichter 2002]; 45000 Da (gel filtration) [Urek 2004]; 43000 Da (determined by Western blot analysis) [Zhang 2009]
pH optimum in Phanerodontia chrysosporium: 4.8 [Aitken 1989]; 4.5 (oxidation of 2,2-azino-bis-3-ethyl-6-benzothiazolinesulfonate) [Glenn 1986]; 5 (Mn3+-lactate complex formation) [Glenn 1986]; 4.5 [Wariishi 1989a, Sarkar 1997, Youngs 2000, Urek 2004, Chowdhary 2019]; pI: 4.9 [Pease 1992, Harris 1991, Datta 1991, Wariishi 1989b]; isozyme H5: pI 4.2, isoenzyme H4: pI 4.5, isoenzyme H3: pI 4.9 [Pease 1992]; 4.8 (Mn3+-tartrate and Mn3+-malate formation) [Aitken 1990]; 5 [Sarkar 1997]; 3 (decolorization of bromophenol blue) [Christian 2003]; 3.5-4.5 (decolorization of bromocresol purple) [Christian 2003]; 4 (decolorization of bromocresol green, bromophenol red, bromothymol blue, o-cresol red, m-cresol purple, phenol red and thymol blue) [Christian 2003]; 5 (assay at) [Ding 2021]
pH range in Phanerodontia chrysosporium: 4-5.5 (about half-maximal activity at pH 4.0 and 5.5, 2,2-azino-bis-3-ethyl-6-benzothiazolinesulfonate-oxidation) [Glenn 1986]; 4.5-5.7 (about 65% of maximal activity at pH 4.5 and about 50% at pH 5.7, Mn(III)-lactate formation) [Glenn 1986]; 3.1-8.3 (in presence of H2O2 the formation of enzyme compound I is independent of pH over the range) [Wariishi 1989a]; 3.1-6.1 (veratryl alcohol oxidation, activity increases with increasing pH) [Wariishi 1989b]; 3.5-6 (pH 3.5: about 30% of maximal activity, pH 4.0: about 70% of maximal activity, pH 6.0: about 45% of maximal activity) [Urek 2004]
Temperature optimum in Phanerodontia chrysosporium: 30 °C (assay at) [Paszczynski 1986, Matsubara 1996]; 23 °C (assay at) [Aitken 1989]; 25 °C (assay at) [Wariishi 1992, Tuor 1992, Ding 2021]; 37 °C (assay at) [Wariishi 1989b]; assay at room temperature [Gold 1988]; 22 °C (assay at) [Paszczynski 1988]; 30 °C [Urek 2004]; 28-38 °C [Chowdhary 2019]
Temperature range in Phanerodontia chrysosporium: 25-45 °C (25°C: about 80% of maximal activity, 45°C: about 60% of maximal activity) [Urek 2004]
pI in Phanerodontia chrysosporium: 4.2 (isoenzyme MnP4, isoelectrofocusing) [Podgornik 2004]; 4.6 (isoenzyme MnP2, isoelectrofocusing) [Podgornik 2004]; 4.9 (isoenzyme MnP1, isoelectrofocusing) [Podgornik 2004]
pH stability in Phanerodontia chrysosporium: recombinant MnP is more sensitive than native MnP as a result of lack of glycosylation [Reading 2000]; 4.5 (recombinant MnP, native MnP and A48C/A63C double mutant MnP are stable) [Reading 2000]; 6 (native and A48C/A63C double mutant MnP: 1 h, less than 40% loss of activity) [Reading 2000]; 7 (native MnP: 1 h, 80% loss of activity, A48C/A63C double mutant MnP: 1 h, 60% loss of activity) [Reading 2000]; 8 (recombinant MnP: inactivation within 1 min, native MnP: inactivation within 15 min, A48C/A63C double mutant MnP: 1 h, 80% loss of activity) [Reading 2000]; 2.5 (25°C, 2 h, about 50% loss of activity) [Urek 2004]; 3 (25°C, 2 h, about 40% loss of activity) [Urek 2004]; 4.5-6 (25°C, 2 h, stable) [Urek 2004]; 6.5 (25°C, 2 h, about 20% loss of activity) [Urek 2004]; 7 (25°C, 2 h, about 40% loss of activity) [Urek 2004]; 4.5 (in supernatant from pH 4.5 fermentations, 25% of activity of the recombinant enzyme is lost during the first 6 h, and another 25% decrease occurrs in the following 18 h. A much higher rate of loss of recombinant enzyme activity is observed in whole pH 4.5 culture, from which the yeast cells are not removed via centrifugation, than in either of the cell-free supernatants. The rate of loss of rMnP activity in pH 4.5 bioreactor cultures and culture supernatant is higher in samples obtained after 72 h of fermentation than in samples taken after 48 h) [Jiang 2008a]; 6 (recombinant MnP produced by Pichia pastoris alphaMnP1-1 in pH 6 fed-batch fermentations is not stable in pure pH 6.0 buffers. In 0.01 M potassium phosphate buffer, activity of the recombinant enzyme decreases by 25% in 4 h. Half-lives of 6.7, 3.4, and 0.4 h for 0.01 M phosphate, 0.1 M phosphate, and 0.01 M sodium citrate buffers, respectively. In culture supernatants obtained from pH 6.0 bioreactor fermentations, the recombinant enzyme is stable for up to 6 h before a measurable loss of activity occurrs, and only 25% of the initial activity is lost after 24 h incubation) [Jiang 2008a]
Thermal stability in Phanerodontia chrysosporium: 100 °C (complete inactivation after 5 min, 20% of original activity recovered after storage of heat-inactivated protein for 1 h at 0°C, no reactivation possible after boiling for 20 min) [Paszczynski 1986]; Mn2+ protects against thermal inactivation, probably due to active site protection [Aitken 1989]; 40 °C (stable below) [Aitken 1989]; very sensitive to thermal treatment [Miyazaki 2001]; 49 °C (wild-type MnP, MnP F190Y and MnP F190L: 330 s, 50% loss of activity, MnP F190I: 30 s, 50% loss of activity, MnP F190A: 5 s, complete loss of activity) [Kishi 1997]; susceptible to thermal inactivation due to the loss of calcium, calcium content after thermal treatment at 37°C for 15 min: 1.5 mol per mol of native MnP, 1 mol per mol of recombinant MnP and 1.3 mol per mol of A48C/A63C double mutant MnP, biphasic inactivation kinetics, recombinant MnP is more sensitive than native MnP as a result of the lack of glycosylation, calcium decreases the rate of thermal inactivation and reactivates MnP up to 50% of its original activity, while EGTA increases the rate of inactivation [Reading 2000]; 37 °C (recombinant MnP: 5 min, 50% loss of activity, A48C/A63C double mutant MnP: relatively stable) [Reading 2000]; 52 °C (recombinant MnP: 20 s, 50% loss of activity, A48C/A63C double mutant MnP: 2 min, 50% loss of activity) [Reading 2000]; 55 °C (pH 4.5, 1.4 min, 50% loss of activity, both Mn2+ and Cd2+ protect MnP from thermal denaturation more efficiently than Ca2+ at pH 4.5, extending the half-life more than 2fold at 1 mM, combination of 0.5 mM Mn2+ and 0.5 mM Cd2+ extends the half-life more than 10fold) [Youngs 2000]; 55 °C (pH 4.5, 3 min, wild-type enzyme loses about 75% of the initial activity, 50% loss of activity after 3 min in presence of 1 mM ferric chloride. pH 4.5, 2 min, recombinant enzyme loses about 90% of the initial activity, about 45% loss of activity in presence of 1 mM ferric chloride) [Gu 2003]; 35 °C (pH 4.5, 1 h, stable up to) [Urek 2004]; 45 °C (pH 4.5, 1 h, about 40% loss of activity) [Urek 2004]; 47 °C (pH 4.5, 1 h, about 60% loss of activity) [Urek 2004]; 65 °C (pH 4.5, 1 h, complete loss of activity) [Urek 2004]
Stability in Phanerodontia chrysosporium: heat-inactivated protein, 100°C for 5 min, regains 80% of original activity by storage at 0°C for 1 h [Paszczynski 1986]; Mn2+ and bovine serum albumin stabilize [Aitken 1989]; enzyme is more stable in carbon-limited cultures than in nitrogen-limited cultures [Pease 1992]; CHAPS stabilizes [Datta 1991]; prolonged dialysis inactivates [Datta 1991]; stable to lyophilization [Paszczynski 1988]; calcium stabilizes [Reading 2000]; complete loss of activity after 1 h in 2 mM KCN [Urek 2004]; no inactivation after 5 h in 50 mM Na-tartrate buffer, pH 4.5, with 2 mM nitrilotriacetate, 0.5 mM iodoacetamide or 2 mM PMSF [Urek 2004]
Storage in Phanerodontia chrysosporium: 5°C, unstable [Paszczynski 1986]; frozen, tartrate buffer, pH 4.5, 6 months, stable [Paszczynski 1986]; 23°C, crude, stable [Aitken 1989]; -20°C, concentrated preparation, 1 mg/ml, 3 months, stable [Gold 1988]; -20°C, freeze-dried preparation, up to a year, stable [Paszczynski 1988]; -20°C, stable [Palma 2000]; -20°C, 10% decrease of activity after 3 months [Urek 2004]; 4°C, pH 4.5, purified enzyme in 50 mM Na-tartrate buffer is stable for 1 week [Urek 2004]
Crystal structure in Phanerodontia chrysosporium: crystal structure [Miyazaki 2001, Matsubara 1996, Hofrichter 2002, Kishi 1997, Reading 2000, Youngs 2000]; hanging drop vapor diffusion method, enzyme-Mn(II) structure at 1.45 A resolution, enzyme -Cd(II) structure, enzyme-Sm(III) structure, metal-free structure [Sundaramoorthy 2005]; manganese peroxidase crystallizes in the presence of Mn2+, where three homologous residues (Glu35, Glu39, and Asp179) participate in metal co-ordination, opening of the glutamate side-chains is not observed in manganese peroxidase crystals grown in the absence of Mn2+ [Ruiz-Duenas 2009]
Cloning in Phanerodontia chrysosporium: isoenzymes H3, H4 and H5 are encoded by different genes and differentially regulated [Pease 1992]; cDNA sequence encoding a MnP isoenzyme is determined [Wariishi 1989b]; cDNA sequences of several MnP-encoding genes, including mnp1, mnp2 and mnp3 [Gelpke 2000]; cDNA encoding MnP2 is cloned and expressed in Escherichia coli BL21(DE3)LysS [Miyazaki 2001]; mutant genes F190Y, F190L, F190I and F190A are subcloned and expressed in Escherichia coli XL-1 Blue and DH5alphaF [Kishi 1997]; expression of A48C/A63C double mutant mnp gene in Escherichia coli XL-1 Blue [Reading 2000]; three differentexpression vectors are constructed: pZBMNP contains the native Phanerochaete chrysosporium fungal secretion signal, palphaAMNP contains an alpha-factor secretion signal derived from Saccharomyces cerevisiae, and pZBIMNP has no secretion signal and is used for intracellular expression [Gu 2003]; expression in Pichia pastoris alphaMnP-1. Production of recombinant manganese peroxidase is highest at pH 6, with rMnP concentrations in the medium declining rapidly at pH less than 5.5, although cell growth rates are similar from pH 4-7 [Jiang 2008a]; expression in Pichia pastoris [Jiang 2008b]; into the vector pET-22b, used for in vitro transcription and translation in a wheat germ extract system [Zhang 2009]; expression in Escherichia coli [Ninomiya 2014]
Purification in Phanerodontia chrysosporium: 8.1-16fold purification [Paszczynski 1986]; isoenzymes H4 and H5 [Dass 1990]; isoenzyme H4 [Banci 1992, Reading 2000]; isoenzyme 1 [Wariishi 1992, Tuor 1992, Harris 1991, Wariishi 1989b, Youngs 2000]; affinity chromatography on blue agarose: isozyme H4 95% pure, followed by preparative isoelectric focusing: isozymes H3 and H5 pure [Pease 1992]; partial purification [Datta 1991]; 12fold purification [Gold 1988]; 3 isozymes [Gold 1988, Palma 2000]; 11.1fold purification [Paszczynski 1988]; purification of the mutant enzymes R177D, R177E, R177N and R177Q [Gelpke 2000]; purification of recombinant MnP, expressed in Escherichia coli [Miyazaki 2001]; purification of MnPs from the mutants F190Y, F190L, F190I and F190A [Kishi 1997]; purification of recombinant A48C/A63C double mutant MnP, expressed in Escherichia coli [Reading 2000]
Application in Phanerodontia chrysosporium: environmental protection (degradation of recalcitrant pollutants) [Aitken 1989]; environmental protection (thiol-mediated degradation of dimeric model compounds and of polymeric lignin by MnP has potential applications in the degradation of industrial lignins) [Wariishi 1989b]; environmental protection (mediated system of degradation is potentially valuable for degradation of synthetic polymers and of environmental pollutants) [Miyazaki 2001, Reading 2000]; paper production (mediated system of degradation is potentially valuable for pulp and paper industries) [Miyazaki 2001, Reading 2000]; paper production [Sarkar 1997, Matsubara 1996]; environmental protection [Matsubara 1996]; paper production (bleaching of paper pulp) [Palma 2000]; biofuel production (applications of recombinant enzyme in the pulp and paper industry and in the processing of lignocellulosic materials for ethanol and biofuels production) [Jiang 2008b]; paper production (applications of recombinant enzyme in the pulp and paper industry and in the processing of lignocellulosic materials for ethanol and biofuels production) [Jiang 2008b]; degradation (Mn peroxidases are of much interest biotechnologically because of their potentially applications in bioremdeial waste treatment and in catalyzing difficult chemical transfromations) [Zhang 2009]; synthesis (expression of active manganese peroxidase in an Escherichia coli cell-free protein synthesis system, and optimization of reaction conditions such as the concentrations of hemin, calcium ions, and disulfide bond isomerase. Cell-free synthesized manganese peroxidase purified using the hemagglutinin tag shows higher specific activity than the commercial wild-type enzyme) [Ninomiya 2014]; degradation (crude enzyme is able to degrade the antibiotics tetracycline and oxytetracycline. 72.5% of 50 mg/l of tetracycline and 84.3% of 50 mg/l oxytetracycline is degraded by 40 U/l of amnganese peroxidase, within 4 h. With the pH at 3.0-4.8, the temperature at 37-40°C, the Mn2+ concentration between 0.1 and 0.4 mM, the H2O2 concentration of 0.2 mM, and the enzyme-substrate ratio above 2.0 U/mg, the degradation rate reaches the highest) [Wen 2010]; environmental protection (the enzyme can degrade sulfamethoxazole (SMX), a broad-spectrum antibiotic (one non-phenolic compound) that has been widely used as a growth promoter in the breeding industry. SMX has been widely detected in effluents, soils, and surface waters in China. SMX is a persistent and polar organic compound in effluent with a half-life time of 17.8 days. More seriously, the SMX in aquatic environments may accelerate the spread of sul genes (antibiotic resistance genes (ARGs)) in microbial populations, and this would have detrimental effects on the ecosystem balance) [Ding 2021]
Application in Phanerodontia chrysosporium: biofuel production (microbial MnPs can convert lignin into biomass so that the sugar can be converted into biofuels) [Chowdhary 2019]; environmental protection (manganese peroxidases have a potential for degradation of many xenobiotic compounds and produce polymeric products formulated them into valuable tools for bioremediation purposes) [Chowdhary 2019]; maganese peroxidase (MnP) has a great application potential and ample opportunities in diverse area, such as alcohol, pulp and paper, biofuel, agriculture, cosmetic, textile, and food industries, detailed overview [Chowdhary 2019]
Names used in Phanerodontia chrysosporium: mnp1 [Jiang 2008a, Jiang 2008b, Zhang 2009, Chowdhary 2019]; MnP [Kwon 2008, Zhang 2009, Hu 2009, Vassilev 2009, Ding 2021, Chowdhary 2019]; manganese peroxidase [Zhang 2009, Ruiz-Duenas 2009]; Mn2+:H2O2 oxidoreductase [Chowdhary 2019]

Protein in Irpex lacteus: studied in [Hofrichter 2002]; A0A2P1C6N7 [Duan 2018]; S4W784 [Li 2019]; A0A1S6KK55, S4W784 [Chowdhary 2019]
Natural substrates and products in Irpex lacteus: 2 Mn(II) + 2 H+ + H2O2 -> 2 Mn(III) + 2 H2O [Duan 2018, Li 2019, Chowdhary 2019]
Substrates and products in Irpex lacteus: Mn2+ + H+ + H2O2 -> Mn3+ + H2O [Hofrichter 2002]; 2,2'-azino-bis(3-ethylbenzothiazoline-6-sulfonic acid) + 2 H+ + H2O2 -> oxidized 2,2'-azino-bis(3-ethylbenzothiazoline-6-sulfonic acid) + 2 H2O (ABTS) [Duan 2018, Li 2019]; 2,6-dimethoxyphenol + 2 H+ + H2O2 -> oxidized 2,6-dimethoxyphenol + 2 H2O [Duan 2018, Li 2019]; guaiacol + 2 H+ + H2O2 -> oxidized guaiacol + 2 H2O [Duan 2018, Li 2019]; no activity with veratryl alcohol (VA) [Duan 2018]; Reactive Black 5 + 2 H+ + H2O2 -> Reactive Black 5 + 2 H2O (dye decolorization) [Duan 2018]; Reactive Blue 19 + 2 H+ + H2O2 -> oxidized Reactive Blue 19 + 2 H2O (dye decolorization) [Duan 2018]; 1,4-benzenediol + 2 H+ + H2O2 -> ? + 2 H2O [Li 2019]; catechol + 2 H+ + H2O2 -> ? + 2 H2O (1,2-benzenediol) [Li 2019]; guaiacol + 2 H+ + H2O2 -> oxidized guaiacol 4'-hydroxy-3',5-dimethoxy[1,1'-biphenyl]-3,4-dione + 2 H2O (Il-MnP1 oxidizes guaiacol and provides a first radical A, which undergoes a variety of non-enzymatic reactions that mainly consists of reactions of resonance stabilization to generate the next radical B. In turn the C-C radical coupling of two B radicals generates a dimeric 3',5-dimethoxy-3,4-dihydro[1,1'-biphenyl]-4,4'-diol, which can be further oxidized by Il-MnP1 to produce 3,3'-dimethoxy[1,1'-bi(cyclohexa-2,5-diene)]-4,4'-dione and 1-[[1(1')Z]-3'-methoxy-4,4'-dioxo[1,1'-bi(cyclohexa-2,5-dien-1-yliden)]-3-yl]-1-methyldioxidan-1-ium. Furthermore, Il-MnP1 oxidizes 3',5-dimethoxy-3,4-dihydro[1,1'-biphenyl]-4,4'-diol to produce a radical C,which is also subject to a variety of non-enzymatic reactions to produce a radical D. Finally, radical D is subjected to further oxidation and C-C coupling for the production of 4'-hydroxy-3',5-dimethoxy[1,1'-biphenyl]-3,4-dione, 1(3),2(5),3(3)-trimethoxy-2(3),2(4)-dihydro[1(1),2(1):2(3),3(1)-terphenyl]-1(4),2(4),3(4)-triol, and [1(1)(2(1))E]-3(4)-hydroxy-1(3),2(5),3(3)-trimethoxy-1(4)H,2(4)H-[1(1),2(1):2(3),3(1)-terphenyl]-1(4),2(4)-dione) [Li 2019]; the oxidation of guaiacol mainly belongs to a series of polymeric reactions of radicals initiated by isozyme Il-MnP1,whether they are in the presence and absence of Mn2+ at either pH 4.0 or pH 7.4. Both wild-type Il-MnP1 and the variants exhibit negligible activity on veratryl alcohol oxidation in the absence of Mn2+ [Li 2019]; veratryl alcohol + H2O2 -> 3,4-dimethoxybenzoic acid + 2 H2O [Li 2019]; gallic acid + H2O2 -> ? [Chowdhary 2019]; veratryl alcohol + H2O2 -> ? + 2 H2O [Chowdhary 2019]
Cofactors in Irpex lacteus: heme [Duan 2018, Li 2019, Chowdhary 2019]
Metals and ions in Irpex lacteus: Ba2+ (15% activation at 10 mM) [Duan 2018]; Co2+ (11% activation at 10 mM) [Duan 2018]; poor effect on enzyme activity by Mn2+, Na+, and Mg2+ at 0.1-10 mM [Duan 2018]; Mn2+ (Mn2+ binds to MnPs in a site that is composed of three acidic amino acids. Isozyme Il-MnP1 exhibits higher oxidative activity in the presence of Mn2+ than in the absence of Mn2+ toward the majority of the selected substrates at pH 4.0) [Li 2019]
Inhibitors (-) in Irpex lacteus: 2-mercaptoethanol (85% inhibition at 0.1 mM, complete inhibition at 1 mM) [Duan 2018]; Al3+ (8% inhibition at 1 mM, 78% inhibition at 10 mM) [Duan 2018]; Ca2+ (10% inhibition at 10 mM) [Duan 2018]; Cd2+ (49% inhibition at 10 mM) [Duan 2018]; Cu2+ (50% inhibition at 10 mM) [Duan 2018]; DTT (75% inhibition at 0.1 mM, complete inhibition at 1 mM) [Duan 2018]; EDTA (92% inhibition at 1 mM, 96% inhibition at 10 mM) [Duan 2018]; Fe2+ (81% inhibition at 0.1 mM, complete inhibition at 1 mM) [Duan 2018]; Fe3+ (64% inhibition at 1 mM, complete inhibition at 10 mM) [Duan 2018]; H2O2 (the enzyme activity is reduced by 10% as the H2O2 concentration increases from 0.1 to 4 mM) [Duan 2018]; Ni2+ (8% inhibition at 10 mM) [Duan 2018]; Thiourea (81% inhibition at 10 mM) [Duan 2018]; Zn2+ (15% inhibition at 10 mM) [Duan 2018]
KM in Irpex lacteus: 0.0026 mM for guaiacol (pH 4.0, 45°C, recombinant His6-tagged enzyme) [Duan 2018]; 0.0044 mM for Reactive Black 5 (pH 3.0, 35°C, recombinant His6-tagged enzyme) [Duan 2018]; 0.053 mM for 2,6-dimethoxyphenol (pH 4.5, 55°C, recombinant His6-tagged enzyme) [Duan 2018]; 0.081 mM for Reactive Blue 19 (pH 3.0, 35°C, recombinant His6-tagged enzyme) [Duan 2018]; 0.083 mM for 2,2'-azino-bis(3-ethylbenzothiazoline-6-sulfonic acid) (pH 3.5, 45°C, recombinant His6-tagged enzyme) [Duan 2018]; 0.129 mM for Mn(II) (pH 4.5, 30°C, recombinant His6-tagged enzyme) [Duan 2018]; 0.194 mM for H2O2 (pH 4.5, 30°C, recombinant His6-tagged enzyme) [Duan 2018]; steady-state kinetics [Li 2019]; 0.0156 mM for 2,6-dimethoxyphenol (pH 4.0, 30°C, recombinant wild-type enzyme, in presence of Mn2+) [Li 2019]; 0.0365 mM for guaiacol (pH 4.0, 30°C, recombinant wild-type enzyme, in presence of Mn2+) [Li 2019]; 0.096 mM for 2,6-dimethoxyphenol (pH 7.4, 30°C, recombinant wild-type enzyme, in presence of Mn2+) [Li 2019]; 0.195 mM for guaiacol (pH 7.4, 30°C, recombinant wild-type enzyme, in absence of Mn2+) [Li 2019]; 0.271 mM for guaiacol (pH 7.4, 30°C, recombinant wild-type enzyme, in presence of Mn2+) [Li 2019]; 0.435 mM for 2,6-dimethoxyphenol (pH 7.4, 30°C, recombinant wild-type enzyme, in absence of Mn2+) [Li 2019]; 1.3 mM for guaiacol (pH 4.0, 30°C, recombinant wild-type enzyme, in absence of Mn2+) [Li 2019]; 3.03 mM for 2,6-dimethoxyphenol (pH 4.0, 30°C, recombinant mutant E166G, in absence of Mn2+) [Li 2019]; 3.76 mM for 2,6-dimethoxyphenol (pH 4.0, 30°C, recombinant mutant E166Q, in absence of Mn2+) [Li 2019]; 3.96 mM for 2,6-dimethoxyphenol (pH 4.0, 30°C, recombinant mutant E166D, in absence of Mn2+) [Li 2019]; 4.63 mM for guaiacol (pH 4.0, 30°C, recombinant mutant E166Q, in absence of Mn2+) [Li 2019]; 5.75 mM for guaiacol (pH 4.0, 30°C, recombinant mutant E166G, in absence of Mn2+) [Li 2019]; 6.31 mM for guaiacol (pH 4.0, 30°C, recombinant mutant E166D, in absence of Mn2+) [Li 2019]; 7.23 mM for 2,6-dimethoxyphenol (pH 4.0, 30°C, recombinant wild-type enzyme, in absence of Mn2+) [Li 2019]
kcat in Irpex lacteus: 0.06 s-1 for Reactive Black 5 (pH 3.0, 35°C, recombinant His6-tagged enzyme) [Duan 2018]; 7.3 s-1 for Reactive Blue 19 (pH 3.0, 35°C, recombinant His6-tagged enzyme) [Duan 2018]; 184 s-1 for guaiacol (pH 4.0, 45°C, recombinant His6-tagged enzyme) [Duan 2018]; 245 s-1 for 2,2'-azino-bis(3-ethylbenzothiazoline-6-sulfonic acid) (pH 3.5, 45°C, recombinant His6-tagged enzyme) [Duan 2018]; 369 s-1 for Mn(II) (pH 4.5, 30°C, recombinant His6-tagged enzyme) [Duan 2018]; 879 s-1 for H2O2 (pH 4.5, 30°C, recombinant His6-tagged enzyme) [Duan 2018]; 989 s-1 for 2,6-dimethoxyphenol (pH 4.5, 55°C, recombinant His6-tagged enzyme) [Duan 2018]; 0.75 s-1 for guaiacol (pH 7.4, 30°C, recombinant wild-type enzyme, in absence of Mn2+) [Li 2019]; 1.82 s-1 for 2,6-dimethoxyphenol (pH 7.4, 30°C, recombinant wild-type enzyme, in absence of Mn2+) [Li 2019]; 11.26 s-1 for guaiacol (pH 4.0, 30°C, recombinant wild-type enzyme, in absence of Mn2+) [Li 2019]; 20.54 s-1 for guaiacol (pH 7.4, 30°C, recombinant wild-type enzyme, in presence of Mn2+) [Li 2019]; 26.15 s-1 for guaiacol (pH 4.0, 30°C, recombinant mutant E166D, in absence of Mn2+) [Li 2019]; 37.86 s-1 for 2,6-dimethoxyphenol (pH 4.0, 30°C, recombinant wild-type enzyme, in absence of Mn2+) [Li 2019]; 64.57 s-1 for guaiacol (pH 4.0, 30°C, recombinant mutant E166Q, in absence of Mn2+) [Li 2019]; 80.1 s-1 for 2,6-dimethoxyphenol (pH 7.4, 30°C, recombinant wild-type enzyme, in presence of Mn2+) [Li 2019]; 136 s-1 for guaiacol (pH 4.0, 30°C, recombinant mutant E166G, in absence of Mn2+) [Li 2019]; 142 s-1 for guaiacol (pH 4.0, 30°C, recombinant wild-type enzyme, in presence of Mn2+) [Li 2019]; 148 s-1 for 2,6-dimethoxyphenol (pH 4.0, 30°C, recombinant wild-type enzyme, in presence of Mn2+) [Li 2019]; 379 s-1 for 2,6-dimethoxyphenol (pH 4.0, 30°C, recombinant mutant E166D, in absence of Mn2+) [Li 2019]; 647 s-1 for 2,6-dimethoxyphenol (pH 4.0, 30°C, recombinant mutant E166Q, in absence of Mn2+) [Li 2019]; 2590 s-1 for 2,6-dimethoxyphenol (pH 4.0, 30°C, recombinant mutant E166G, in absence of Mn2+) [Li 2019]
kcat/KM in Irpex lacteus: 16.67 mM-1 s-1 for Reactive Black 5 (pH 3.0, 35°C, recombinant His6-tagged enzyme) [Duan 2018]; 90.12 mM-1 s-1 for Reactive Blue 19 (pH 3.0, 35°C, recombinant His6-tagged enzyme) [Duan 2018]; 2860.5 mM-1 s-1 for Mn(II) (pH 4.5, 30°C, recombinant His6-tagged enzyme) [Duan 2018]; 2951.8 mM-1 s-1 for 2,2'-azino-bis(3-ethylbenzothiazoline-6-sulfonic acid) (pH 3.5, 45°C, recombinant His6-tagged enzyme) [Duan 2018]; 4530.9 mM-1 s-1 for H2O2 (pH 4.5, 30°C, recombinant His6-tagged enzyme) [Duan 2018]; 18660.4 mM-1 s-1 for 2,6-dimethoxyphenol (pH 4.5, 55°C, recombinant His6-tagged enzyme) [Duan 2018]; 70769 mM-1 s-1 for guaiacol (pH 4.0, 45°C, recombinant His6-tagged enzyme) [Duan 2018]; 3.85 mM-1 s-1 for guaiacol (pH 7.4, 30°C, recombinant wild-type enzyme, in absence of Mn2+) [Li 2019]; 4.14 mM-1 s-1 for guaiacol (pH 4.0, 30°C, recombinant mutant E166D, in absence of Mn2+) [Li 2019]; 4.18 mM-1 s-1 for 2,6-dimethoxyphenol (pH 7.4, 30°C, recombinant wild-type enzyme, in absence of Mn2+) [Li 2019]; 5.24 mM-1 s-1 for 2,6-dimethoxyphenol (pH 4.0, 30°C, recombinant wild-type enzyme, in absence of Mn2+) [Li 2019]; 8.66 mM-1 s-1 for guaiacol (pH 4.0, 30°C, recombinant wild-type enzyme, in absence of Mn2+) [Li 2019]; 13.95 mM-1 s-1 for guaiacol (pH 4.0, 30°C, recombinant mutant E166Q, in absence of Mn2+) [Li 2019]; 72 mM-1 s-1 for guaiacol (pH 4.0, 30°C, recombinant mutant E166G, in absence of Mn2+) [Li 2019]; 75.79 mM-1 s-1 for guaiacol (pH 7.4, 30°C, recombinant wild-type enzyme, in presence of Mn2+) [Li 2019]; 95.7 mM-1 s-1 for 2,6-dimethoxyphenol (pH 4.0, 30°C, recombinant mutant E166D, in absence of Mn2+) [Li 2019]; 172.1 mM-1 s-1 for 2,6-dimethoxyphenol (pH 4.0, 30°C, recombinant mutant E166Q, in absence of Mn2+) [Li 2019]; 834.4 mM-1 s-1 for 2,6-dimethoxyphenol (pH 7.4, 30°C, recombinant wild-type enzyme, in presence of Mn2+) [Li 2019]; 854.8 mM-1 s-1 for 2,6-dimethoxyphenol (pH 4.0, 30°C, recombinant mutant E166G, in absence of Mn2+) [Li 2019]; 3890 mM-1 s-1 for guaiacol (pH 4.0, 30°C, recombinant wild-type enzyme, in presence of Mn2+) [Li 2019]; 9487 mM-1 s-1 for 2,6-dimethoxyphenol (pH 4.0, 30°C, recombinant wild-type enzyme, in presence of Mn2+) [Li 2019]
Specific activity in Irpex lacteus: 23.8 µmol/min/mg (pH 4.5, 30°C, purified recombinant refolded His6-tagged enzyme) [Duan 2018]; oxidative activity for phenols/non-phenols by recombinant isozyme Il-MnP1 in the presence/absence of Mn2+ in U/l, overview. For monophenols (DMP, guaiacol) without Mn2+, the reaction results in a 95% reduction of oxidative activity, whereas bisphenols are only found to obtain a 20% reduction (catechol) or 50% increase (HQ). As for non-phenols, veratryl alcohol is oxidized only when Mn2+ is present, while Il-MnP1 still retains 70% of its oxidative activity toward ABTS in the absence of Mn2+ [Li 2019]

References:
[Paszczynski 1986] Paszczynski, A.; Huynh, V.B.; Crawford, R.L. Comparison of ligninase-I and peroxidase-M2 from the white-rot fungus Phanerochaete chrysosporium (1986), Arch. Biochem. Biophys., 244, 750-765.
[Aitken 1989] Aitken, M.; Irvine, R.L. Stability testing of ligninase and Mn-peroxidase from Phanerochaete chrysosporium (1989), Biotechnol. Bioeng., 34, 1251-1260.
[Glenn 1986] Glenn, J.K.; Akileswaran, L.; Gold, M.H. Mn(II) oxidation is the principal function of the extracellular Mn-peroxidase from Phanerochaete chrysosporium (1986), Arch. Biochem. Biophys., 251, 688-696.
[Wariishi 1988] Wariishi, H.; Akileswaran, L.; Gold, M.H. Manganese peroxidase from the basidiomycete Phanerochaete chrysosporium: spectral characterization of the oxidized states and the catalytic cycle (1988), Biochemistry, 27, 5365-5370.
[Wariishi 1989a] Wariishi, H.; Dunford, H.B.; MacDonald, I.D.; Gold, M.H. Manganese peroxidase from the lignin-degrading basidiomycete Phanerochaete chrysosporium. Transient state kinetics and reaction mechanism (1989), J. Biol. Chem., 264, 3335-3340.
[Dass 1990] Dass, S.B.; Reddy, C.A. Characterization of extracellular peroxidases produced by acetate-buffered cultures of the lignin-degrading basidiomycete Phanerochaete chrysosporium (1990), FEMS Microbiol. Lett., 69, 221-224.
[Banci 1992] Banci, L.; Bertini, I.; Pease, E.A.; Tien, M.; Turano, P. 1H NMR investigation of manganese peroxidase from Phanerochaete chrysosporium. A comparison with other peroxidases (1992), Biochemistry, 31, 10009-10017.
[Wariishi 1992] Wariishi, H.; Valli, K.; Gold, M.H. Manganese(II) oxidation by manganese peroxidase from the basidiomycete Phanerochaete chrysosporium. Kinetic mechanism and role of chelators (1992), J. Biol. Chem., 267, 23688-23695.
[Tuor 1992] Tuor, U.; Wariishi, H.; Schoemaker, H.E.; Gold, M.H. Oxidation of phenolic arylglycerol beta-aryl ether lignin model compounds by manganese peroxidase from Phanerochaete chrysosporium: oxidative cleavage of an alpha-carbonyl model compound (1992), Biochemistry, 31, 4986-4995.
[Pease 1992] Pease, E.A.; Tien, M. Heterogeneity and regulation of manganese peroxidases from Phanerochaete chrysosporium (1992), J. Bacteriol., 174, 3532-3540.
[Harris 1991] Harris, R.Z.; Wariishi, H.; Gold, M.H.; Ortiz de Montellano, P.R. The catalytic site of manganese peroxidase. Regiospecific addition of sodium azide and alkylhydrazines to the heme group (1991), J. Biol. Chem., 266, 8751-8758.
[Aitken 1990] Aitken, M.; Irvine, R.L. Characterization of reactions catalyzed by manganese peroxidase from Phanerochaete chrysosporium (1990), Arch. Biochem. Biophys., 276, 405-414.
[Datta 1991] Datta, A.; Bettermann, A.; Kirk, T.K. Identification of a specific manganese peroxidase among ligninolytic enzymes secreted by Phanerochaete chrysosporium during wood decay (1991), Appl. Environ. Microbiol., 57, 1453-1460.
[Wariishi 1989b] Wariishi, H.; Valli, K.; Renganathan, V.; Gold, M.H. Thiol-mediated oxidation of nonphenolic lignin model compounds by manganese peroxidase of Phanerochaete chrysosporium (1989), J. Biol. Chem., 264, 14185-14191.
[Gold 1988] Gold, M.H.; Glenn, J.K. Manganese peroxidase from Phanerochaete chrysosporium (1988), Methods Enzymol., 161, 258-264.
[Paszczynski 1988] Paszczynski, A.; Crawford, R.L.; Huynh, V.B. Manganese peroxidase from Phanerochaete chrysosporium: Purification (1988), Methods Enzymol., 161, 264-270.
[Gelpke 2000] Gelpke, M.D.S.; Youngs, H.L.; Gold, M.H. Role of arginine 177 in the MnII binding site of manganese peroxidase. Studies with R177D, R177E, R177N, and R177Q mutants (2000), Eur. J. Biochem., 267, 7038-7045.
[Miyazaki 2001] Miyazaki, C.; Takahashi, H. Engineering of the H2O2-binding pocket region of a recombinant manganese peroxidase to be resistant to H2O2 (2001), FEBS Lett., 509, 111-114.
[Sarkar 1997] Sarkar, S.; Martinez, A.T.; Martinez, M.J. Biochemical and molecular characterization of a manganese peroxidase isoenzyme from Pleurotus ostreatus (1997), Biochim. Biophys. Acta, 1339, 23-30.
[Matsubara 1996] Matsubara, M.; Suzuki, J.; Deguchi, T.; Miura, M.; Kitaoka, Y. Characterization of manganese peroxidases from the hyperlignolytic fungus IZU-154 (1996), Appl. Environ. Microbiol., 62, 4066-4072.
[Palma 2000] Palma, C.; Martinez, A.T.; Lema, J.M.; Martinez, M.J. Different fungal manganese-oxidizing peroxidases: A comparison between Bjerkandera sp. and Phanerochaete chrysosporium (2000), J. Biotechnol., 77, 235-245.
[Hofrichter 2002] Hofrichter, M. Review: Lignin conversion by manganese peroxidase (MnP) (2002), Enzyme Microb. Technol., 30, 454-466.
[Kishi 1997] Kishi, K.; Hildebrand, D.P.; Kusters-van Someren, M.; Gettemy, J.; Mauk, A.G.; Gold, M.H. Site-directed mutations at phenylalanine-190 of manganese peroxidase: Effects on stability, function, and coordination (1997), Biochemistry, 36, 4268-4277.
[Reading 2000] Reading, N.S.; Aust, S.D. Engineering a disulfide bond in recombinant manganese peroxidase results in increased thermostability (2000), Biotechnol. Prog., 16, 326-333.
[Youngs 2000] Youngs, H.L.; Sundaramoorthy, M; Gold, M.H. Effects of cadmium on manganese peroxidase. Competitive inhibition of MnII oxidation and thermal stabilization of the enzyme (2000), Eur. J. Biochem., 267, 1761-1769.
[Sundaramoorthy 2005] Sundaramoorthy, M.; Youngs, H.L.; Gold, M.H.; Poulos, T.L. High-resolution crystal structure of manganese peroxidase: substrate and inhibitor complexes (2005), Biochemistry, 44, 6463-6470.
[Gu 2003] Gu, L.; Lajoie, C.; Kelly, C. Expression of a Phanerochaete chrysosporium manganese peroxidase gene in the yeast Pichia pastoris (2003), Biotechnol. Prog., 19, 1403-1409.
[Christian 2003] Christian, V.V.; Shrivastava, R.; Novotny, C.; Vyas, B.R. Decolorization of sulfonphthalein dyes by manganese peroxidase activity of the white-rot fungus Phanerochaete chrysosporium (2003), FEMS Microbiol. Rev., 48, 771-774.
[Podgornik 2004] Podgornik, H.; Podgornik, A. Separation of manganese peroxidase isoenzymes on strong anion-exchange monolithic column using pH-salt gradient (2004), J. Chromatogr. B, 799, 343-347.
[Urek 2004] Urek, R.O.; Pazarlioglu, N.K. Purification and partial characterization of manganese peroxidase from immobilized Phanerochaete chrysosporium (2004), Proc. Biochem., 39, 2061-2068.
[Jiang 2008a] Jiang, F.; Kongsaeree, P.; Schilke, K.; Lajoie, C.; Kelly, C. Effects of pH and temperature on recombinant manganese peroxidase production and stability (2008), Appl. Biochem. Biotechnol., 146, 15-27.
[Jiang 2008b] Jiang, F.; Kongsaeree, P.; Charron, R.; Lajoie, C.; Xu, H.; Scott, G.; Kelly, C. Production and separation of manganese peroxidase from heme amended yeast cultures (2008), Biotechnol. Bioeng., 99, 540-549.
[Kwon 2008] Kwon, H.; Chung, E.; Oh, J.; Lee, C.; Ahn, I. Optimized production of lignolytic manganese peroxidase in immobilized cultures of Phanerochaete chrysosporium (2008), Biotechnol. Bioprocess Eng., 13, 108-114.
[Zhang 2009] Zhang, X.; Wang, Y.; Wang, L.; Chen, G.; Liu, W.; Gao, P. Site-directed mutagenesis of manganese peroxidase from Phanerochaete chrysosporium in an in vitro expression system (2009), J. Biotechnol., 139, 176-178.
[Ruiz-Duenas 2009] Ruiz-Duenas, F.J.; Morales, M.; Garcia, E.; Miki, Y.; Martinez, M.J.; Martinez, A.T. Substrate oxidation sites in versatile peroxidase and other basidiomycete peroxidases (2009), J. Exp. Bot., 60, 441-452.
[Hu 2009] Hu, M.; Zhang, W.; Wu, Y.; Gao, P.; Lu, X. Characteristics and function of a low-molecular-weight compound with reductive activity from Phanerochaete chrysosporium in lignin biodegradation (2009), Biores. Technol., 100, 2077-2081.
[Vassilev 2009] Vassilev, N.; Requena, A.; Nieto, L.; Nikolaeva, I.; Vassileva, M. Production of manganese peroxidase by Phanerochaete chrisosporium grown on medium containing agro-wastes/rock phosphate and biocontrol properties of the final product (2009), Ind. Crops Prod., 30, 28-32.
[Ninomiya 2014] Ninomiya, R.; Zhu, B.; Kojima, T.; Iwasaki, Y.; Nakano, H. Role of disulfide bond isomerase DsbC, calcium ions, and hemin in cell-free protein synthesis of active manganese peroxidase isolated from Phanerochaete chrysosporium (2014), J. Biosci. Bioeng., 117, 652-657 .
[Wen 2010] Wen, X.; Jia, Y.; Li, J. Enzymatic degradation of tetracycline and oxytetracycline by crude manganese peroxidase prepared from Phanerochaete chrysosporium (2010), J. Hazard. Mater., 177, 924-928 .
[Duan 2018] Duan, Z.; Shen, R.; Liu, B.; Yao, M.; Jia, R. Comprehensive investigation of a dye-decolorizing peroxidase and a manganese peroxidase from Irpex lacteus F17, a lignin-degrading basidiomycete (2018), AMB Express, 8, 119 .
[Li 2019] Li, L.; Liu, B.; Yang, J.; Zhang, Q.; He, C.; Jia, R. Catalytic properties of a short manganese peroxidase from Irpex lacteus F17 and the role of Glu166 in the Mn2+-independent activity (2019), Int. J. Biol. Macromol., 136, 859-869 .
[Ding 2021] Ding, Y.; Cui, K.; Guo, Z.; Cui, M.; Chen, Y. Manganese peroxidase mediated oxidation of sulfamethoxazole integrating the computational analysis to reveal the reaction kinetics, mechanistic insights, and oxidation pathway (2021), J. Hazard. Mater., 415, 125719 .
[Chowdhary 2019] Chowdhary, P.; Shukla, G.; Raj, G.; Ferreira, L.; Bharagava, R. Microbial manganese peroxidase a ligninolytic enzyme and its ample opportunities in research (2019), SN Appl. Sci., 1, 45 .